ginkgolide B
Homo sapiens, Comparative Toxicogenomics Database, MeSH C045856

Ginkgolide B results in increased expression of mRNA:
- ABCB1, ABCC2, CYP2B6, CYP3A4, UGT1A1 (PMID 19034627)

Ginkgolide B affects the localization of protein:
- NR1I2 (PMID 26775663)

Ginkgolide B results in increased activity of protein:
- NR1I2 (PMID 19034627)

Interactions in context:
- NR1I2 protein affects the reaction [ginkgolide B results in increased expression of ABCB1 mRNA] (PMID 26775663)
- sulforaphane inhibits the reaction [ginkgolide B results in increased expression of ABCB1 mRNA] (PMID 26775663)
- ginkgolide B inhibits the reaction [APP protein results in increased phosphorylation of and results in increased activity of AKT1 protein] (PMID 19464278)
- ginkgolide B inhibits the reaction [APP protein results in increased abundance of Reactive Oxygen Species] (PMID 19464278)
- ginkgolide B inhibits the reaction [APP protein results in increased cleavage of and results in increased activity of CASP3 protein] (PMID 19464278)
- ginkgolide B inhibits the reaction [APP protein results in increased phosphorylation of and results in increased activity of MAPK1 protein] (PMID 19464278)
- ginkgolide B inhibits the reaction [APP protein results in increased phosphorylation of and results in increased activity of MAPK3 protein] (PMID 19464278)
- ginkgolide B inhibits the reaction [APP protein results in increased phosphorylation of and results in increased activity of MAPK8 protein] (PMID 19464278)
- ginkgolide B inhibits the reaction [Doxorubicin results in increased cleavage of CASP3 protein] (PMID 26775663)
- ginkgolide B inhibits the reaction [Staurosporine results in increased cleavage of CASP3 protein] (PMID 26775663)
- [Quercetin co-treated with kaempferol co-treated with 3-methylquercetin co-treated with ginkgolide A co-treated with ginkgolide B co-treated with ginkgolide C co-treated with ginkgolide J co-treated with bilobalide] affects the activity of CYP1A1 protein (PMID 21329749)
- [Quercetin co-treated with kaempferol co-treated with 3-methylquercetin co-treated with ginkgolide A co-treated with ginkgolide B co-treated with ginkgolide C co-treated with ginkgolide J co-treated with bilobalide] inhibits the reaction [Benzo(a)pyrene results in increased activity of CYP1A1 protein] (PMID 21329749)
- [Quercetin co-treated with kaempferol co-treated with 3-methylquercetin co-treated with ginkgolide A co-treated with ginkgolide B co-treated with ginkgolide C co-treated with ginkgolide J co-treated with bilobalide] inhibits the reaction [Tetrachlorodibenzodioxin results in increased activity of CYP1A1 protein] (PMID 21329749)
- NR1I2 protein affects the reaction [ginkgolide B results in increased expression of CYP3A4 mRNA] (PMID 26775663)
- sulforaphane inhibits the reaction [ginkgolide B results in increased expression of CYP3A4 mRNA] (PMID 26775663)
- ginkgolide B inhibits the reaction [[Palmitic Acid co-treated with Oleic Acid] results in decreased expression of FTH1 protein] (PMID 32976958)
- ginkgolide B inhibits the reaction [[Palmitic Acid co-treated with Oleic Acid] results in increased activity of GPT protein] (PMID 32976958)
- ginkgolide B inhibits the reaction [[Palmitic Acid co-treated with Oleic Acid] results in decreased expression of GPX4 protein] (PMID 32976958)
- ginkgolide B inhibits the reaction [[Palmitic Acid co-treated with Oleic Acid] results in decreased expression of HMOX1 protein] (PMID 32976958)
- ginkgolide B inhibits the reaction [[Palmitic Acid co-treated with Oleic Acid] results in decreased expression of and affects the localization of NFE2L2 protein] (PMID 32976958)
- NR1I2 protein affects the reaction [ginkgolide B inhibits the reaction [TNF protein results in increased expression of SELE mRNA]] (PMID 26775663)
- NR1I2 protein affects the reaction [ginkgolide B inhibits the reaction [TNF protein results in increased expression of SELE protein]] (PMID 26775663)
- NR1I2 protein affects the reaction [ginkgolide B inhibits the reaction [TNF protein results in increased expression of VCAM1 mRNA]] (PMID 26775663)
- NR1I2 protein affects the reaction [ginkgolide B inhibits the reaction [TNF protein results in increased expression of VCAM1 protein]] (PMID 26775663)
- ginkgolide B inhibits the reaction [TNF protein results in increased expression of SELE mRNA] (PMID 26775663)
- ginkgolide B inhibits the reaction [TNF protein results in increased expression of SELE protein] (PMID 26775663)
- ginkgolide B inhibits the reaction [[Palmitic Acid co-treated with Oleic Acid] results in increased expression of TFRC protein] (PMID 32976958)
- ginkgolide B inhibits the reaction [TNF protein results in increased expression of VCAM1 mRNA] (PMID 26775663)
- ginkgolide B inhibits the reaction [TNF protein results in increased expression of VCAM1 protein] (PMID 26775663)

Effects on cell and tissue processes:
- ginkgolide B inhibits the reaction [NR1I2 protein affects the reaction [Doxorubicin results in increased apoptotic process]], in Human Umbilical Vein Endothelial Cells (PMID 26775663)
- ginkgolide B inhibits the reaction [Staurosporine results in increased apoptotic process], in Human Umbilical Vein Endothelial Cells (PMID 26775663)
- NR1I2 protein affects the reaction [ginkgolide B inhibits the reaction [Staurosporine results in increased apoptotic process]], in Human Umbilical Vein Endothelial Cells (PMID 26775663)
- ginkgolide B inhibits the reaction [TNF protein results in increased cell-cell adhesion], in Human Umbilical Vein Endothelial Cells (PMID 26775663)
- NR1I2 protein affects the reaction [ginkgolide B inhibits the reaction [TNF protein results in increased cell-cell adhesion]], in Human Umbilical Vein Endothelial Cells (PMID 26775663)
- ginkgolide B inhibits the reaction [[Palmitic Acid co-treated with Oleic Acid] affects cellular iron ion homeostasis], in Hep G2 Cells (PMID 32976958)
- NFE2L2 protein affects the reaction [ginkgolide B inhibits the reaction [[Palmitic Acid co-treated with Oleic Acid] affects cellular iron ion homeostasis]], in Hep G2 Cells (PMID 32976958)
- ginkgolide B inhibits the reaction [[[Palmitic Acid co-treated with Oleic Acid] affects cholesterol metabolic process] which results in increased abundance of Cholesterol], in Hep G2 Cells (PMID 32976958)
- ginkgolide B inhibits the reaction [[[Palmitic Acid co-treated with Oleic Acid] affects fatty acid metabolic process] which results in increased abundance of Fatty Acids, Nonesterified], in Hep G2 Cells (PMID 32976958)
- ginkgolide B inhibits the reaction [[Palmitic Acid co-treated with Oleic Acid] results in decreased glutathione peroxidase activity], in Hep G2 Cells (PMID 32976958)
- ginkgolide B inhibits the reaction [[Palmitic Acid co-treated with Oleic Acid] results in increased L-aspartate:2-oxoglutarate aminotransferase activity], in Hep G2 Cells (PMID 32976958)
- ginkgolide B inhibits the reaction [[[Palmitic Acid co-treated with Oleic Acid] affects lipid catabolic process] which results in increased abundance of Malondialdehyde], in Hep G2 Cells (PMID 32976958)
- ginkgolide B inhibits the reaction [[Palmitic Acid co-treated with Oleic Acid] results in increased lipid droplet formation], in Hep G2 Cells (PMID 32976958)
- NFE2L2 protein affects the reaction [ginkgolide B inhibits the reaction [[Palmitic Acid co-treated with Oleic Acid] results in increased lipid droplet formation]], in Hep G2 Cells (PMID 32976958)
- ginkgolide B inhibits the reaction [[[Palmitic Acid co-treated with Oleic Acid] affects reactive oxygen species metabolic process] which results in increased abundance of Reactive Oxygen Species], in Hep G2 Cells (PMID 32976958)
- NFE2L2 protein affects the reaction [ginkgolide B inhibits the reaction [[[Palmitic Acid co-treated with Oleic Acid] affects reactive oxygen species metabolic process] which results in increased abundance of Reactive Oxygen Species]], in Hep G2 Cells (PMID 32976958)
- ginkgolide B inhibits the reaction [[Palmitic Acid co-treated with Oleic Acid] results in decreased superoxide dismutase activity], in Hep G2 Cells (PMID 32976958)
- ginkgolide B inhibits the reaction [[[Palmitic Acid co-treated with Oleic Acid] affects triglyceride metabolic process] which results in increased abundance of Triglycerides], in Hep G2 Cells (PMID 32976958)
